Organism: Homo sapiens
Source: DisGeNet, disease

Members (99):
- ABAT, ABCC2, ACAT1, ACHE, ADORA2A, ADRA1B, AGT, ALAD, ALPL, APEX1, APOE, ATP7A, BCHE, BDNF, CAT, CCK, CDKL5, CHAT, CHRM1, CHRNA3, CHRNA4, CHRNA5, CHRNA7, CHRNB4, CLU, CNNM2, CNR1, CRH, CYP11A1, DRD1, DRD2, DRD3, FAAH, FGF2, FOS, FOXG1, GABRA5, GAD2, GAMT, GHRL, GNB3, GRIK1, HCN1, HTR1A, HTR1B, IDH2, IFNB1, IL1B, IL6, IMPA1
- INS, KCNA2, KCNJ11, KCNQ2, LEP, LETM1, MECP2, MIB1, MPDZ, MT3, NGF, NGFR, NOS1, NOS2, NPY, NRP2, OPRK1, OPRM1, OXT, PAM, PDYN, PIGM, PLPPR1, PNKP, POLG, POMC, PRKCD, PTGS2, PVALB, RBFOX1, REST, SIGMAR1, SLC12A5, SLC17A7, SLC1A1, SLC2A1, SLC30A1, SLC6A1, SLC6A2, SLC8A1, SLC8A3, SOD2, SST, SSTR2, SYN2, TCF4, TRH, TSC1, TSC2

Category: Myoclonic Seizures